RHEA:83075: (3S)-hydroxy-(13Z)-docosenoyl-CoA + NAD(+) = 3-oxo-(13Z)-docosenoyl-CoA + NADH + H(+)

Left side:
- (3S)-hydroxy-(13Z)-docosenoyl-CoA [(3S,13Z)-3-hydroxydocosenoyl-CoA(4−)]: CHEBI:232718; formula C43H72N7O18P3S, charge -4; SMILES CCCCCCCC/C=C\CCCCCCCCC[C@H](O)CC(=O)SCCNC(=O)CCNC(=O)[C@H](O)C(C)(C)COP(=O)([O-])OP(=O)([O-])OC[C@H]1O[C@@H](n2cnc3c(N)ncnc32)[C@H](O)[C@@H]1OP(=O)([O-])[O-]
- NAD(+) [NAD(1−)]: CHEBI:57540; formula C21H26N7O14P2, charge -1; SMILES NC(=O)c1ccc[n+]([C@@H]2O[C@H](COP(=O)([O-])OP(=O)([O-])OC[C@H]3O[C@@H](n4cnc5c(N)ncnc54)[C@H](O)[C@@H]3O)[C@@H](O)[C@H]2O)c1
Right side:
- 3-oxo-(13Z)-docosenoyl-CoA [(13Z)-3-oxodocosenoyl-CoA(4−)]: CHEBI:74070; formula C43H70N7O18P3S, charge -4; SMILES CCCCCCCC/C=C\CCCCCCCCCC(=O)CC(=O)SCCNC(=O)CCNC(=O)[C@H](O)C(C)(C)COP(=O)([O-])OP(=O)([O-])OC[C@H]1O[C@@H](n2cnc3c(N)ncnc32)[C@H](O)[C@@H]1OP(=O)([O-])[O-]
- NADH [NADH(2−)]: CHEBI:57945; formula C21H27N7O14P2, charge -2; SMILES NC(=O)C1=CN([C@@H]2O[C@H](COP(=O)([O-])OP(=O)([O-])OC[C@H]3O[C@@H](n4cnc5c(N)ncnc54)[C@H](O)[C@@H]3O)[C@@H](O)[C@H]2O)C=CC1
- H(+) [hydron]: CHEBI:15378; formula H, charge 1; SMILES [H+]
Reaction SMILES (left to right): CCCCCCCC/C=C\CCCCCCCCC[C@H](O)CC(=O)SCCNC(=O)CCNC(=O)[C@H](O)C(C)(C)COP(=O)([O-])OP(=O)([O-])OC[C@H]1O[C@@H](N2C=NC3=C2N=CN=C3N)[C@H](O)[C@@H]1OP(=O)([O-])[O-].NC(=O)C1=CC=C[N+]([C@@H]2O[C@H](COP(=O)([O-])OP(=O)([O-])OC[C@H]3O[C@@H](N4C=NC5=C4N=CN=C5N)[C@H](O)[C@@H]3O)[C@@H](O)[C@H]2O)=C1>>CCCCCCCC/C=C\CCCCCCCCCC(=O)CC(=O)SCCNC(=O)CCNC(=O)[C@H](O)C(C)(C)COP(=O)([O-])OP(=O)([O-])OC[C@H]1O[C@@H](N2C=NC3=C2N=CN=C3N)[C@H](O)[C@@H]1OP(=O)([O-])[O-].NC(=O)C1=CN([C@@H]2O[C@H](COP(=O)([O-])OP(=O)([O-])OC[C@H]3O[C@@H](N4C=NC5=C4N=CN=C5N)[C@H](O)[C@@H]3O)[C@@H](O)[C@H]2O)C=CC1.[H+]
Status: preliminary, chemically balanced.
Comment: Inferred from experimental evidence in parent RHEA:52656.
Specific form of: a long-chain (3S)-3-hydroxy fatty acyl-CoA + NAD(+) = a long-chain 3-oxo-fatty acyl-CoA + NADH + H(+) (RHEA:52656)

Literature: PMID:26474213
